MIR372 (microRNA 372)
Signalling relations curated in SPIKE. Organism: Homo sapiens.

- Downstream: MIR372 inhibits (-) NR4A2. Luciferase activity assay [Tsai 2010, PMID 19885849]
- Downstream: MIR372 inhibits (-) ERBB4. Luciferase activity assay [Tsai 2010, PMID 19885849]
- Downstream: MIR372 inhibits (-) RECK. Luciferase activity assay [Loayza-Puch 2010, PMID 20154725]
- Downstream: MIR372 inhibits (-) MBNL2. Luciferase activity assay [Li 2009, PMID 19229866]
- Downstream: MIR372 inhibits (-) KLF13. Luciferase activity assay [Li 2009, PMID 19229866]
- Downstream: MIR372 inhibits (-) TRPS1. Luciferase activity assay [Li 2009, PMID 19229866]
- Downstream: MIR372 inhibits (-) VEGFA. activity assay [Ye 2008, PMID 18320040]
- Downstream: MIR372 inhibits (-) LATS2 [Voorhoeve 2006, PMID 16564011]